Module: Citrate cycle, first carbon oxidation, oxaloacetate => 2-oxoglutarate
KEGG module M00010
Class: Pathway modules > Carbohydrate metabolism > Central carbohydrate metabolism

## Reaction steps
1. Oxaloacetate + Acetyl-CoA => Citrate. Citrate + CoA <=> Acetyl-CoA + H2O + Oxaloacetate (R00351, EC 2.3.3.1, 2.3.3.16, 2.3.3.3); catalysed by citrate synthase (CS, gltA, K01647), 2-methylcitrate synthase (prpC, K01659), citrate (Re)-synthase (K05942). Genes: human CS; budding yeast CIT2, CIT1, CIT3; Arabidopsis CSY3, ATCS, CSY1, CSY2, CSY5; E. coli gltA, prpC.
2. Citrate => Isocitrate. Citrate <=> cis-Aconitate + H2O (R01325, EC 4.2.1.3); then Isocitrate <=> cis-Aconitate + H2O (R01900, EC 4.2.1.3); catalysed by aconitate hydratase (ACO, K01681), aconitate hydratase 2 / 2-methylisocitrate dehydratase (acnB, K01682), aconitate hydratase A / 2-methylisocitrate dehydratase (acnA, K27802). Genes: human ACO1, ACO2; budding yeast ACO1; Arabidopsis ACO3, ACO2, ACO1; E. coli acnB, acnA. Alternatively: Citrate <=> Isocitrate (R01324, EC 4.2.1.3); catalysed by aconitate hydratase (ACO, K01681), aconitate hydratase 2 / 2-methylisocitrate dehydratase (acnB, K01682), aconitate hydratase A / 2-methylisocitrate dehydratase (acnA, K27802). Genes: human ACO1, ACO2; budding yeast ACO1; Arabidopsis ACO3, ACO2, ACO1; E. coli acnB, acnA.
3. Isocitrate => 2-Oxoglutarate. Isocitrate + NADP+ <=> Oxalosuccinate + NADPH + H+ (R01899, EC 1.1.1.42); then Oxalosuccinate <=> 2-Oxoglutarate + CO2 (R00268, EC 1.1.1.42); catalysed by isocitrate dehydrogenase (IDH1, IDH2, K00031). Genes: human IDH1, IDH2; budding yeast IDP1, IDP2, IDP3; Arabidopsis ICDH, cICDH, AT5G14590; E. coli icd. Alternatively: Isocitrate + NADP+ <=> 2-Oxoglutarate + CO2 + NADPH + H+ (R00267, EC 1.1.1.42); catalysed by isocitrate dehydrogenase (IDH1, IDH2, K00031). Genes: human IDH1, IDH2; budding yeast IDP1, IDP2, IDP3; Arabidopsis ICDH, cICDH, AT5G14590; E. coli icd. Alternatively: Isocitrate + NAD+ <=> 2-Oxoglutarate + CO2 + NADH + H+ (R00709, EC 1.1.1.286, 1.1.1.41); catalysed by isocitrate dehydrogenase (NAD+) (IDH3, K00030). Genes: human IDH3A, IDH3B, IDH3G; budding yeast IDH1, IDH2; Arabidopsis IDH-IV, IDH2, IDH-VI, IDH1, IDH-III, IDH-V.

## Required orthologs, block by block
1. citrate synthase (CS, gltA, K01647) or citrate (Re)-synthase (K05942) or 2-methylcitrate synthase (prpC, K01659)
2. aconitate hydratase (ACO, K01681) or aconitate hydratase A / 2-methylisocitrate dehydratase (acnA, K27802) or aconitate hydratase 2 / 2-methylisocitrate dehydratase (acnB, K01682)
3. isocitrate dehydrogenase (IDH1, IDH2, K00031) or isocitrate dehydrogenase (NAD+) (IDH3, K00030)

## Logical definition
(K01647,K05942,K01659) (K01681,K27802,K01682) (K00031,K00030)

## Organisms with the complete set
  9503 genomes: Bacteria 7987, Animals 782, Archaea 264, Fungi 192, Plants 177, Protists 52, Other 49
  Including Homo sapiens (human), Mus musculus (house mouse), Drosophila melanogaster (fruit fly), Caenorhabditis elegans (nematode), Saccharomyces cerevisiae (budding yeast), Arabidopsis thaliana (thale cress), Escherichia coli K-12 MG1655, Bacillus subtilis subsp. subtilis 168

## Pathways
  Citrate cycle (TCA cycle) (map00020)
  Metabolic pathways (map01100)
  Carbon metabolism (map01200)
  2-Oxocarboxylic acid metabolism (map01210)
  Biosynthesis of amino acids (map01230)

## Reaction modules
  RM001  2-Oxocarboxylic acid chain extension by tricarboxylic acid pathway
